Caption: Summary of the detrimental effects of TNF-α on both neuronal and glial cells during cerebral ischemia. TNF-α synthesis and release for both neuronal and glial cells may be induced via stimulation of mGlu2R by glutamate. TNF-α may then act in an autocrine and/or paracrine fashion, modulating neuronal and glial signalling. Direct stimulation of the TNFR1-caspase 3 pathway results in inactivation of glial EAAT2s, while activation of the NFkB pathway reduces the synthesis and expression of this glutamate transporter. Upregulation of glutaminase in response to microglial TNFR activation also enhances glutamate synthesis and release, elevating levels of this neurotransmitter in the synapse. TNFR1 signalling may also enhance AMPAR trafficking into the postsynaptic membrane, enhancing the sensitivity of the cells to glutamate. Together, these effects result in the exacerbation of glutamate excitotoxicity during cerebral ischemia.
Paper: A role for tumor necrosis factor-α in ischemia and ischemic preconditioning. Orla Watters, et al. J Neuroinflammation. 2011;8:87-87. PMC3161872, F2
Pathway figure: Summary of the detrimental effects of TNFA on both neuronal and glial cells during cerebral ischemia
